Regulation of sensorimotor response enabled by vps4a Drer
GO-CAM causal activity model. Organism: Danio rerio.
Gene products: vps4a

Activities:
1. activity of vps4a [PMID 39455257]
   is causally upstream of or within regulation of sensory perception [PMID 39455257]